MNXR162779: Serine kinase

Reaction: O-phospho-L-serine + ADP = ATP + 3-phosphooxypyruvate
Not balanced or not checked.

The same reaction in each source database:
- BiGG SRK (Serine kinase): ADP C10H12N5O10P2 + H+ + O-Phospho-L-serine = 3-Phosphohydroxypyruvate + ATP C10H12N5O13P3
